# PHKA1
Organism: Homo sapiens
Identifier: P46020
Protein name: Phosphorylase b kinase regulatory subunit alpha, skeletal muscle isoform

Regulation collected from pathway and interaction resources:
1. PHKG2 (Phosphorylase b kinase gamma catalytic chain, liver/testis isoform) acts on PHKA1 [HINT, HPRD, PhosphoPoint, PhosphoSite, phosphoELM; PMID 32707033, 33961781, 35271311, 10487978, 10937878, 2108025]
2. PHKA1 (Phosphorylase b kinase regulatory subunit alpha, skeletal muscle isoform) activates PHKA1 [HINT, HPRD, HPRD-phos, SIGNOR, iPTMnet; PMID 38548794, 10487978, 18669648, 2108025]
3. PHKG1 (Phosphorylase b kinase gamma catalytic chain, skeletal muscle/heart isoform) acts on PHKA1 [HINT, HPRD, PhosphoPoint, PhosphoSite, phosphoELM; PMID 38548794, 10487978, 10937878, 2108025]
4. PRKAA1 (5'-AMP-activated protein kinase catalytic subunit alpha-1) acts on PHKA1 [PhosphoSite; PMID 10487978, 10937878, 2108025]
5. PRKAA2 (5'-AMP-activated protein kinase catalytic subunit alpha-2) acts on PHKA1 [PhosphoSite; PMID 10487978, 10937878, 2108025]
6. PRKACA (cAMP-dependent protein kinase catalytic subunit alpha) activates PHKA1 [HPRD, PhosphoPoint, PhosphoSite, SIGNOR, iPTMnet, phosphoELM; PMID 2108025, 10487978, 10937878]
7. PRKACB (cAMP-dependent protein kinase catalytic subunit beta) inhibits PHKA1 [SIGNOR; PMID 10487978]
8. PRKACG (cAMP-dependent protein kinase catalytic subunit gamma) inhibits PHKA1 [SIGNOR; PMID 10487978]
9. Signalling regulators without a cited paper, each inhibits PHKA1: PPP1CA, PPP1CB, PPP1CC, PPP1R3A, PPP1R3B, PPP1R3C, PPP1R3D [Wang]
10. AR (Androgen receptor) regulates transcription of PHKA1 [HTRIdb; PMID 20610535]
11. FOXP3 (Forkhead box protein P3) regulates transcription of PHKA1 [HTRIdb; PMID 20554955]
12. Phosphorylation at Ser972 by PHKA1 [HPRD, KEA, PhosphoSite, SIGNOR, phosphoELM; PMID 10487978, 18669648, 2108025]; PHKG1 [HPRD, KEA, PhosphoSite, phosphoELM; PMID 10487978, 2108025]; PHKG2 [HPRD, KEA, PhosphoSite, phosphoELM; PMID 10487978, 2108025]
13. Phosphorylation at Ser985 by PHKA1 [HPRD, KEA, PhosphoSite, SIGNOR, phosphoELM; PMID 10487978, 18669648, 2108025]; PHKG1 [HPRD, KEA, PhosphoSite, phosphoELM; PMID 10487978, 2108025]; PHKG2 [HPRD, KEA, PhosphoSite, phosphoELM; PMID 10487978, 2108025]
14. Phosphorylation at Ser1007 by PHKA1 [HPRD, KEA, SIGNOR, phosphoELM; PMID 10487978, 2108025]; PHKG1 [HPRD, KEA, phosphoELM; PMID 10487978, 2108025]; PHKG2 [HPRD, KEA, phosphoELM; PMID 10487978, 2108025]
15. Phosphorylation at Ser1018 by PRKACA [HPRD, KEA, PhosphoSite, SIGNOR, phosphoELM; PMID 10487978, 10937878, 2108025]; PHKG1 [HPRD, KEA, PhosphoSite, phosphoELM; PMID 10487978, 10937878, 2108025]; PHKG2 [HPRD, KEA, PhosphoSite, phosphoELM; PMID 10487978, 10937878, 2108025]; PRKAA1 [KEA; PMID 10487978, 10937878, 2108025]; PRKAA2 [KEA; PMID 10487978, 10937878, 2108025]; PHKA1 [HPRD, KEA, PhosphoSite, phosphoELM; PMID 10487978]
16. Phosphorylation at Ser1020 by PRKAA1 [KEA; PMID 10937878, 2108025]; PRKAA2 [KEA; PMID 10937878, 2108025]
17. Binding partners, no direction known: CALM3 [HINT, Wang; PMID 33961781, 35271311]; CALML6 [KEGG, Wang]

Intercellular roles and location: intracellular, plasma membrane
SIGNOR pathways: Glycogenolysis